RHEA:71835: estrone 3-sulfate(out) = estrone 3-sulfate(in)

Left side:
- estrone 3-sulfate [estrone 3-sulfate(1−)] (outside): CHEBI:60050; formula C18H21O5S, charge -1; SMILES C[C@]12CC[C@@H]3c4ccc(OS(=O)(=O)[O-])cc4CC[C@H]3[C@@H]1CCC2=O
Right side:
- estrone 3-sulfate [estrone 3-sulfate(1−)] (inside): CHEBI:60050; formula C18H21O5S, charge -1; SMILES C[C@]12CC[C@@H]3c4ccc(OS(=O)(=O)[O-])cc4CC[C@H]3[C@@H]1CCC2=O
Reaction SMILES (left to right): [H][C@@]12CCC3=C(C=CC(OS(=O)(=O)[O-])=C3)[C@@]1([H])CC[C@]1(C)C(=O)CC[C@@]21[H]>>[H][C@@]12CCC3=C(C=CC(OS(=O)(=O)[O-])=C3)[C@@]1([H])CC[C@]1(C)C(=O)CC[C@@]21[H]
Status: approved, transport across a membrane, chemically balanced.

Enzymes curated in Swiss-Prot (44 proteins, 11 organisms):
- Homo sapiens (Human): SLCO2B1, Solute carrier organic anion transporter family member 2B1 (O94956; experimental; PMID:28408210, PMID:10873595, PMID:11159893, PMID:11932330, PMID:12724351, PMID:14610227, PMID:16908597, PMID:18501590, PMID:19129463, PMID:20507927, PMID:22201122, PMID:23531488, PMID:26277985, PMID:26383540, PMID:27576593, PMID:29871943, PMID:34628357); SLCO1A2, Solute carrier organic anion transporter family member 1A2 (P46721; experimental; PMID:23918469, PMID:25560245, PMID:19129463); SLCO4C1, Solute carrier organic anion transporter family member 4C1 (Q6ZQN7; experimental; PMID:19129463, PMID:20610891); SLC51A, Organic solute transporter subunit alpha (Q86UW1; experimental; PMID:16317684); SLC51B, Organic solute transporter subunit beta (Q86UW2; experimental; PMID:16317684); SLCO4A1, Solute carrier organic anion transporter family member 4A1 (Q96BD0; physiological direction left-to-right; experimental; PMID:10873595, PMID:19129463); SLCO5A1, Solute carrier organic anion transporter family member 5A1 (Q9H2Y9; experimental; PMID:42231149); SLCO1B3, Solute carrier organic anion transporter family member 1B3 (Q9NPD5; experimental; PMID:17412826); SLCO1C1, Solute carrier organic anion transporter family member 1C1 (Q9NYB5; experimental; PMID:40680733); SLCO3A1, Solute carrier organic anion transporter family member 3A1 (Q9UIG8; physiological direction left-to-right; experimental; PMID:19129463, PMID:36120371); SLC22A7, Solute carrier family 22 member 7 (Q9Y694; curator inference; PMID:28945155); SLCO1B1, Solute carrier organic anion transporter family member 1B1 (Q9Y6L6; experimental; PMID:10358072, PMID:10873595, PMID:15159445, PMID:15970799, PMID:17412826, PMID:19129463)
- Rattus norvegicus (Rat): Slco1a4, Solute carrier organic anion transporter family member 1A4 (O35913; curator inference; PMID:19129463); Slco1a5, Solute carrier organic anion transporter family member 1A5 (O88397; curator inference; PMID:19129463); Slc22a7, Solute carrier family 22 member 7 (Q5RLM2; by similarity); Slco4c1, Solute carrier organic anion transporter family member 4C1 (Q71MB6; experimental; PMID:22768102); Slco4a1, Solute carrier organic anion transporter family member 4A1 (Q99N01; physiological direction left-to-right; by similarity); Slco3a1, Solute carrier organic anion transporter family member 3A1 (Q99N02; physiological direction left-to-right; by similarity); Slco1c1, Solute carrier organic anion transporter family member 1C1 (Q9EPZ7; by similarity); Slco1b2, Solute carrier organic anion transporter family member 1B2 (Q9QZX8; curator inference; PMID:19129463)
- Bos taurus (Bovine): SLC51B, Organic solute transporter subunit beta (A0JNM1; by similarity); SLC22A7, Solute carrier family 22 member 7 (A6QLW8; by similarity); SLC51A, Organic solute transporter subunit alpha (Q3T124; by similarity); SLCO3A1, Solute carrier organic anion transporter family member 3A1 (Q8HYW2; physiological direction left-to-right; by similarity)
- Danio rerio (Zebrafish) (Brachydanio rerio): slc51a, Organic solute transporter subunit alpha (Q66I08; by similarity)
- Leucoraja erinaceus (Little skate) (Raja erinacea): slc51b, Organic solute transporter subunit beta (Q90YM4; by similarity); slc51a, Organic solute transporter subunit alpha (Q90YM5; by similarity)
- Macaca fascicularis (Crab-eating macaque) (Cynomolgus monkey): SLCO1C1, Solute carrier organic anion transporter family member 1C1 (Q9GMU6; by similarity)
- Mus musculus (Mouse): Slc51b, Organic solute transporter subunit beta (Q80WK2; by similarity); Slco4c1, Solute carrier organic anion transporter family member 4C1 (Q8BGD4; by similarity); Slco2b1, Solute carrier organic anion transporter family member 2B1 (Q8BXB6; curator inference; PMID:31123035); Slco4a1, Solute carrier organic anion transporter family member 4A1 (Q8K078; physiological direction left-to-right; by similarity); Slc51a, Organic solute transporter subunit alpha (Q8R000; by similarity); Slco3a1, Solute carrier organic anion transporter family member 3A1 (Q8R3L5; physiological direction left-to-right; by similarity); Slc22a7, Solute carrier family 22 member 7 (Q91WU2; by similarity); Slco1a5, Solute carrier organic anion transporter family member 1A5 (Q91YY5; by similarity); Slco1a4, Solute carrier organic anion transporter family member 1A4 (Q9EP96; by similarity); Slco1c1, Solute carrier organic anion transporter family member 1C1 (Q9ERB5; by similarity); Slco1b2, Solute carrier organic anion transporter family member 1B2 (Q9JJL3; by similarity)
- Oryctolagus cuniculus (Rabbit): SLC22A7, Solute carrier family 22 member 7 (Q3YAW7; by similarity)
- Pongo abelii (Sumatran orangutan) (Pongo pygmaeus abelii): SLC22A7, Solute carrier family 22 member 7 (Q5R540; by similarity); SLCO4C1, Solute carrier organic anion transporter family member 4C1 (Q5RFF0; by similarity)
- Sus scrofa (Pig): SLC22A7, Solute carrier family 22 member 7 (Q1RPP5; by similarity)
- Xenopus tropicalis (Western clawed frog) (Silurana tropicalis): slc51a, Organic solute transporter subunit alpha (A9ULC7; by similarity)

Literature: PMID:23918469, PMID:25560245, PMID:11159893, PMID:16317684, PMID:11470901, PMID:16908597, PMID:17412826, PMID:15970799, PMID:20610891, PMID:29735582, PMID:10873595
